Kat5: innate immunity interactions
Curated in InnateDB. Organism: Mus musculus.

IL9R interacts with Kat5 (physical association). anti tag coimmunoprecipitation, T cell, lymphoid cell line, PMID 10486269